Organism: Homo sapiens
Source: CORUM
Purification: molecular sieving; ion exchange chromatography
Reference: PMID 15386022

Subunits (4):
- BMI1 (BMI1 proto-oncogene, polycomb ring finger): Polycomb complex protein BMI-1
- PHC2 (polyhomeotic homolog 2): Polyhomeotic-like protein 2
- RNF2 (ring finger protein 2): E3 ubiquitin-protein ligase RING2
- RING1 (ring finger protein 1): E3 ubiquitin-protein ligase RING1

Complex: hPRC1L complex
The hPRC1L complex silences transcription by ubiquinating histone H2A at Lys 119.
Synonyms: human Polycomb repressive complex 1-like
Functions: nucleus; DNA modification; DNA restriction-modification system; protein ubiquitination; RNA biosynthetic process
